Reaction: dTDPglucose <-> dTDPgalactose (SABIO-RK)
Pathways: Amino sugar and nucleotide sugar metabolism
KEGG Reaction: R02984